fluprostenol
Mus musculus, Comparative Toxicogenomics Database, MeSH C006326

Interactions in context:
- fluprostenol inhibits the reaction [Niacin results in increased expression of FABP4 mRNA] (PMID 21236357)
- fluprostenol inhibits the reaction [Niacin results in increased expression of PPARG mRNA] (PMID 21236357)
